Cbln1os, more than 50 other - mouse PMID:21874018
Organism: Mus musculus
Type: Gene Ontology causal activity model
Gene products: Carm1, Cbln1os, Cbx1, Cbx3, Chd1, Cnot3, Dnmt1, Dnmt3l, Dppa4, Eed, Ehmt2, Ep400, Esrrb, Ezh2, Hdac1, Iws1, Jarid2, Kdm5b, Kdm5c, Klf2, Klf4, Klf5, Kmt5a, Myc, Mycn, Nanog, Paf1, Pou5f1, Pou5f1-rs9, Rbbp5, Ring1, Rnf2, Ruvbl1, Ruvbl2, Sall4, Setdb1, Smad1, Sox2, Stat3, Suv39h1, Suv39h2, Suz12, Tcea3, Tcf3, Tcl1, Thap11, Trp53, Yeats4, Yy1, Zfp42, Zfx

Activities:
1. activity of Cbln1os [mutant phenotype: PMID 21874018]
   part of: gene expression (occurs in embryonic stem cell) [PMID 21874018]
   is causally upstream of or within step 2 (gene expression) [mutant phenotype: PMID 21874018]

2. gene expression
   occurs in: embryonic stem cell [PMID 21874018]

3. activity of Chd1 [mutant phenotype: PMID 21874018]
   is causally upstream of or within step 5 (gene expression) [mutant phenotype: PMID 21874018]; step 4 (gene expression) [mutant phenotype: PMID 21874018]

4. gene expression
   occurs in: embryonic stem cell [PMID 21874018]

5. gene expression
   occurs in: embryonic stem cell [PMID 21874018]

6. activity of Cbln1os [mutant phenotype: PMID 21874018]
   part of: stem cell population maintenance [PMID 21874018]

7. activity of Cbln1os [mutant phenotype: PMID 21874018]
   part of: cell fate commitment [PMID 21874018]

8. activity of Cbx1 [mutant phenotype: PMID 21874018]
   is causally upstream of or within step 9 (gene expression) [mutant phenotype: PMID 21874018]

9. gene expression
   occurs in: embryonic stem cell [PMID 21874018]

10. activity of Cbx3 [mutant phenotype: PMID 21874018]
   is causally upstream of or within step 11 (gene expression) [mutant phenotype: PMID 21874018]

11. gene expression
   occurs in: embryonic stem cell [PMID 21874018]

12. activity of Ezh2 [mutant phenotype: PMID 21874018]
   is causally upstream of or within step 13 (gene expression) [mutant phenotype: PMID 21874018]

13. gene expression
   occurs in: embryonic stem cell [PMID 21874018]

14. activity of Klf2 [mutant phenotype: PMID 21874018]
   is causally upstream of or within step 15 (gene expression) [mutant phenotype: PMID 21874018]

15. gene expression
   occurs in: embryonic stem cell [PMID 21874018]

16. activity of Mycn [mutant phenotype: PMID 21874018]
   is causally upstream of or within step 17 (gene expression) [mutant phenotype: PMID 21874018]

17. gene expression
   occurs in: embryonic stem cell [PMID 21874018]

18. activity of Ring1 [mutant phenotype: PMID 21874018]
   is causally upstream of or within step 19 (gene expression) [mutant phenotype: PMID 21874018]

19. gene expression
   occurs in: embryonic stem cell [PMID 21874018]

20. activity of Tcl1 [mutant phenotype: PMID 21874018]
   is causally upstream of or within step 21 (gene expression) [mutant phenotype: PMID 21874018]

21. gene expression
   occurs in: embryonic stem cell [PMID 21874018]

22. activity of Zfp42 [mutant phenotype: PMID 21874018]
   is causally upstream of or within step 23 (gene expression) [mutant phenotype: PMID 21874018]

23. gene expression
   occurs in: embryonic stem cell [PMID 21874018]

24. activity of Klf5 [mutant phenotype: PMID 21874018]
   is causally upstream of or within step 25 (gene expression) [mutant phenotype: PMID 21874018]

25. gene expression
   occurs in: embryonic stem cell [PMID 21874018]

26. activity of Dnmt1 [mutant phenotype: PMID 21874018]
   is causally upstream of or within step 27 (gene expression) [mutant phenotype: PMID 21874018]

27. gene expression
   occurs in: embryonic stem cell [PMID 21874018]

28. activity of Klf4 [mutant phenotype: PMID 21874018]
   is causally upstream of or within step 29 (gene expression) [mutant phenotype: PMID 21874018]

29. gene expression
   occurs in: embryonic stem cell [PMID 21874018]

30. activity of Ruvbl2 [mutant phenotype: PMID 21874018]
   is causally upstream of or within step 31 (gene expression) [mutant phenotype: PMID 21874018]

31. gene expression
   occurs in: embryonic stem cell [PMID 21874018]

32. activity of Sox2 [mutant phenotype: PMID 21874018]
   is causally upstream of or within step 33 (gene expression) [mutant phenotype: PMID 21874018]

33. gene expression
   occurs in: embryonic stem cell [PMID 21874018]

34. activity of Stat3 [mutant phenotype: PMID 21874018]
   is causally upstream of or within step 35 (gene expression) [mutant phenotype: PMID 21874018]

35. gene expression
   occurs in: embryonic stem cell [PMID 21874018]

36. activity of Tcea3 [mutant phenotype: PMID 21874018]
   is causally upstream of or within step 37 (gene expression) [mutant phenotype: PMID 21874018]

37. gene expression
   occurs in: embryonic stem cell [PMID 21874018]

38. activity of Trp53 [mutant phenotype: PMID 21874018]
   is causally upstream of or within step 39 (gene expression) [mutant phenotype: PMID 21874018]

39. gene expression
   occurs in: embryonic stem cell [PMID 21874018]

40. activity of Esrrb [mutant phenotype: PMID 21874018]
   is causally upstream of or within step 41 (gene expression) [mutant phenotype: PMID 21874018]

41. gene expression
   occurs in: embryonic stem cell [PMID 21874018]

42. activity of Kdm5c [mutant phenotype: PMID 21874018]
   is causally upstream of or within step 43 (gene expression) [mutant phenotype: PMID 21874018]

43. gene expression
   occurs in: embryonic stem cell [PMID 21874018]

44. activity of Setdb1 [mutant phenotype: PMID 21874018]
   is causally upstream of or within step 45 (gene expression) [mutant phenotype: PMID 21874018]

45. gene expression
   occurs in: embryonic stem cell [PMID 21874018]

46. activity of Dnmt3l [mutant phenotype: PMID 21874018]
   is causally upstream of or within step 47 (gene expression) [mutant phenotype: PMID 21874018]

47. gene expression
   occurs in: embryonic stem cell [PMID 21874018]

48. activity of Paf1 [mutant phenotype: PMID 21874018]
   is causally upstream of or within step 49 (gene expression) [mutant phenotype: PMID 21874018]

49. gene expression
   occurs in: embryonic stem cell [PMID 21874018]

50. activity of Ruvbl1 [mutant phenotype: PMID 21874018]
   is causally upstream of or within step 51 (gene expression) [mutant phenotype: PMID 21874018]

51. gene expression
   occurs in: embryonic stem cell [PMID 21874018]

52. activity of Thap11 [mutant phenotype: PMID 21874018]
   is causally upstream of or within step 53 (gene expression) [mutant phenotype: PMID 21874018]

53. gene expression
   occurs in: embryonic stem cell [PMID 21874018]

54. activity of Carm1 [mutant phenotype: PMID 21874018]
   is causally upstream of or within step 55 (gene expression) [mutant phenotype: PMID 21874018]

55. gene expression
   occurs in: embryonic stem cell [PMID 21874018]

56. activity of Eed [mutant phenotype: PMID 21874018]
   is causally upstream of or within step 57 (gene expression) [mutant phenotype: PMID 21874018]

57. gene expression
   occurs in: embryonic stem cell [PMID 21874018]

58. activity of Jarid2 [mutant phenotype: PMID 21874018]
   is causally upstream of or within step 59 (gene expression) [mutant phenotype: PMID 21874018]

59. gene expression
   occurs in: embryonic stem cell [PMID 21874018]

60. activity of Suv39h2 [mutant phenotype: PMID 21874018]
   is causally upstream of or within step 61 (gene expression) [mutant phenotype: PMID 21874018]

61. gene expression
   occurs in: embryonic stem cell [PMID 21874018]

62. activity of Yeats4 [mutant phenotype: PMID 21874018]
   is causally upstream of or within step 63 (gene expression) [mutant phenotype: PMID 21874018]

63. gene expression
   occurs in: embryonic stem cell [PMID 21874018]

64. activity of Dppa4 [mutant phenotype: PMID 21874018]
   is causally upstream of or within step 65 (gene expression) [mutant phenotype: PMID 21874018]

65. gene expression
   occurs in: embryonic stem cell [PMID 21874018]

66. activity of Ep400 [mutant phenotype: PMID 21874018]
   is causally upstream of or within step 67 (gene expression) [mutant phenotype: PMID 21874018]

67. gene expression
   occurs in: embryonic stem cell [PMID 21874018]

68. activity of Kmt5a [mutant phenotype: PMID 21874018]
   is causally upstream of or within step 69 (gene expression) [mutant phenotype: PMID 21874018]

69. gene expression
   occurs in: embryonic stem cell [PMID 21874018]

70. activity of Ehmt2 [mutant phenotype: PMID 21874018]
   is causally upstream of or within step 71 (gene expression) [mutant phenotype: PMID 21874018]

71. gene expression
   occurs in: embryonic stem cell [PMID 21874018]

72. activity of Cnot3 [mutant phenotype: PMID 21874018]
   is causally upstream of or within step 73 (gene expression) [mutant phenotype: PMID 21874018]

73. gene expression
   occurs in: embryonic stem cell [PMID 21874018]

74. activity of Rbbp5 [mutant phenotype: PMID 21874018]
   is causally upstream of or within step 75 (gene expression) [mutant phenotype: PMID 21874018]

75. gene expression
   occurs in: embryonic stem cell [PMID 21874018]

76. activity of Iws1 [mutant phenotype: PMID 21874018]
   is causally upstream of or within step 77 (gene expression) [mutant phenotype: PMID 21874018]

77. gene expression
   occurs in: embryonic stem cell [PMID 21874018]

78. activity of Suz12 [mutant phenotype: PMID 21874018]
   is causally upstream of or within step 79 (gene expression) [mutant phenotype: PMID 21874018]

79. gene expression
   occurs in: embryonic stem cell [PMID 21874018]

80. activity of Sall4 [mutant phenotype: PMID 21874018]
   is causally upstream of or within step 81 (gene expression) [mutant phenotype: PMID 21874018]

81. gene expression
   occurs in: embryonic stem cell [PMID 21874018]

82. activity of Nanog [mutant phenotype: PMID 21874018]
   is causally upstream of or within step 83 (gene expression) [mutant phenotype: PMID 21874018]

83. gene expression
   occurs in: embryonic stem cell [PMID 21874018]

84. activity of Pou5f1 [mutant phenotype: PMID 21874018]
   is causally upstream of or within step 85 (gene expression) [mutant phenotype: PMID 21874018]

85. gene expression
   occurs in: embryonic stem cell [PMID 21874018]

86. activity of Nanog [mutant phenotype: PMID 21874018]
   is causally upstream of or within stem cell population maintenance [mutant phenotype: PMID 21874018]

87. activity of Pou5f1-rs9 [mutant phenotype: PMID 21874018]
   is causally upstream of or within stem cell population maintenance [mutant phenotype: PMID 21874018]

88. activity of Esrrb [mutant phenotype: PMID 21874018]
   is causally upstream of or within stem cell population maintenance [mutant phenotype: PMID 21874018]

89. activity of Stat3 [mutant phenotype: PMID 21874018]
   is causally upstream of or within stem cell population maintenance [mutant phenotype: PMID 21874018]

90. activity of Nanog [mutant phenotype: PMID 21874018]
   is causally upstream of or within step 91 (cell differentiation) [mutant phenotype: PMID 21874018]

91. cell differentiation
   occurs in: trophectoderm [PMID 21874018]

92. activity of Pou5f1 [mutant phenotype: PMID 21874018]
   is causally upstream of or within step 93 (cell differentiation) [mutant phenotype: PMID 21874018]

93. cell differentiation
   occurs in: endoderm [PMID 21874018]

94. activity of Nanog [mutant phenotype: PMID 21874018]
   is causally upstream of or within promoter-specific chromatin binding [mutant phenotype: PMID 21874018]

95. activity of Pou5f1 [mutant phenotype: PMID 21874018]
   is causally upstream of or within promoter-specific chromatin binding [mutant phenotype: PMID 21874018]

96. activity of Sox2 [mutant phenotype: PMID 21874018]
   is causally upstream of or within promoter-specific chromatin binding [mutant phenotype: PMID 21874018]

97. activity of Klf4 [mutant phenotype: PMID 21874018]
   is causally upstream of or within promoter-specific chromatin binding [mutant phenotype: PMID 21874018]

98. activity of Smad1 [mutant phenotype: PMID 21874018]
   is causally upstream of or within promoter-specific chromatin binding [mutant phenotype: PMID 21874018]

99. activity of Tcf3 [mutant phenotype: PMID 21874018]
   is causally upstream of or within promoter-specific chromatin binding [mutant phenotype: PMID 21874018]

100. activity of Zfx [mutant phenotype: PMID 21874018]
   is causally upstream of or within promoter-specific chromatin binding [mutant phenotype: PMID 21874018]

101. activity of Myc [mutant phenotype: PMID 21874018]
   is causally upstream of or within promoter-specific chromatin binding [mutant phenotype: PMID 21874018]

102. chromatin binding, enabled by Cbln1os [direct assay: PMID 21874018]
Other statements:
- Cbx1 (part of ribonucleoprotein complex) [direct assay: PMID 21874018]
- Cbx3 (part of ribonucleoprotein complex) [direct assay: PMID 21874018]
- Ezh2 (part of PcG protein complex) [direct assay: PMID 21874018]
- Hdac1 (part of ribonucleoprotein complex) [direct assay: PMID 21874018]
- Jarid2 (part of ribonucleoprotein complex) [direct assay: PMID 21874018]
- Kdm5b (part of ribonucleoprotein complex) [direct assay: PMID 21874018]
- Rnf2 (part of ribonucleoprotein complex) [direct assay: PMID 21874018]
- Setdb1 (part of ribonucleoprotein complex) [direct assay: PMID 21874018]
- Suv39h1 (part of ribonucleoprotein complex) [direct assay: PMID 21874018]
- Suz12 (part of PcG protein complex) [direct assay: PMID 21874018]
- Yy1 (part of ribonucleoprotein complex) [direct assay: PMID 21874018]
- gene expression (occurs in embryonic stem cell)